Estradiol valerate (JAN/USP/INN)
KEGG drug D01413
Also called: Deladumone (TN)

Properties
- Formula: C23H32O3
- Exact mass: 356.2351
- Mol weight: 356.50

Efficacy
- Menstruation disorder agent, Estrogen receptor agonist

Diseases
- Advanced androgen-dependent carcinoma of the prostate

Targets
- NR3A (ESR)

Pathways of the targets
- Estrogen signaling pathway (hsa04915)

Metabolism
- Enzyme: CYP3A4

Class
- Hormonal agent
- DG01986  Estrogen
- DG01584  Estrogen receptor agonist
- Metabolizing enzyme substrate
- DG01633  CYP3A/CYP3A4 substrate
- DG02913  CYP3A4 substrate

Classification
- Anatomical Therapeutic Chemical (ATC) classification > G GENITO URINARY SYSTEM AND SEX HORMONES > G03 SEX HORMONES AND MODULATORS OF THE GENITAL SYSTEM > G03C ESTROGENS > G03CA Natural and semisynthetic estrogens, plain > G03CA03 Estradiol
- USP drug classification > Hormonal Agents, Stimulant/Replacement/Modifying (Sex Hormones/Modifiers) > Estrogens > Estradiol
- Therapeutic category of drugs in Japan > 2  Agents affecting individual organs > 24  Hormones > 247  Estrogen and progesterone preparations > 2473  Estradiols
- Drug groups > Hormonal agent > DG01986  Estrogen > DG00462  Estradiol
- Drug groups > Hormonal agent > DG01584  Estrogen receptor agonist > DG00462  Estradiol
- Drug groups > Metabolizing enzyme substrate > DG01633  CYP3A/CYP3A4 substrate > DG02913  CYP3A4 substrate > DG00462  Estradiol
- Drug classes > Endocrine and hormonal agent > DG01986  Estrogen
- Drug classes > Endocrine and hormonal agent > DG01584  Estrogen receptor agonist
- Target-based classification of drugs > Nuclear receptors > Estrogen like receptors > Estrogen receptor > NR3A (ESR)
- Drug metabolizing enzymes and transporters [br08309.html] > Drug metabolizing enzymes

Comment
- Estrogen
- Same as: C12859
- Therapeutic category: 2473
- ATC code: G03CA03
- Chemical structure group: DG00462
- Product (DG00462): D00105<JP/US> D01413<JP/US> D04061<US> D04063<US> D07918<US>
- Product (mixture): D04454<JP> D04459<US> D10461<US>

Cross-references
- CAS: 979-32-8
- PubChem: 7848476
- LigandBox: D01413
- NIKKAJI: J7.207I
